# Acebutolol Action Pathway (SMP0124509)

Organism: Homo sapiens
Category: Metabolite Pathway / Drug Action

## Description
Acebutolol is a cardioselective beta blocker. It can be administered orally, where it passes through hepatic portal circulation, and enters the bloodstream and travels to act on cardiomyocytes. In bronchial and vascular smooth muscle, acebutolol can compete with epinephrine for beta-2 adrenergic receptors. By competing with catecholamines for adrenergic receptors, it inhibits sympathetic stimulation of the heart. The reduction of neurotransmitters binding to beta receptor proteins in the heart inhibits adenylate cyclase type 1. Because adenylate cyclase type 1 typically activates cAMP synthesis, which in turn activates PKA production, which then activates SRC and nitric oxide synthase, its inhibition causes the inhibition of cAMP, PKA, SRC and nitric oxide synthase signaling. Following this chain of reactions, we see that the inhibition of nitric oxide synthase reduces nitric oxide production outside the cell which results in vasoconstriction. On a different end of this reaction chain, the inhibition of SRC in essence causes the activation of Caspase 3 and Caspase 9. This Caspase cascade leads to cell apoptosis. The net result of all these reactions is a decreased sympathetic effect on cardiac cells, causing the heart rate to slow and arterial blood pressure to lower; thus, acebutolol administration and binding reduces resting heart rate, cardiac output, afterload, blood pressure and orthostatic hypotension. By prolonging diastolic time, it can prevent re-infarction. Clinically, it is used to increase atrioventricular block to treat supraventricular dysrhythmias. Acebutolol also reduce sympathetic activity and is used to treat hypertension, angina, migraine headaches, and hypertrophic subaortic stenosis.

## Proteins
Tropomyosin alpha-1 chain (TPM1, P09493); Tropomyosin beta chain (TPM2, P07951); Beta-1 adrenergic receptor (ADRB1, P08588); Ryanodine receptor 2 (RYR2, Q92736); cAMP-dependent protein kinase type I-alpha regulatory subunit (PRKAR1A, P10644); Sodium/calcium exchanger 1 (SLC8A1, P32418); Sarcoplasmic/endoplasmic reticulum calcium ATPase 2 (ATP2A2, P16615); cAMP-dependent protein kinase catalytic subunit alpha (PRKACA, P17612)

## Compounds and other labels in the diagram
Acebutolol; Activation; Adenosine diphosphate; Adenosine triphosphate; Calcium; Epinephrine; Phosphate; Sodium; Troponin; Water

## References
PMID 2859785, PMID 3012486, PMID 2859776, PMID 10441323, PMID 10441324, PMID 2844796, PMID 1374913, PMID 11241183, PMID 14702039, PMID 15046072, PMID 8809036, PMID 11159936, PMID 12891677, PMID 15048902